Organism: Homo sapiens
Source: CollecTRI2
Regulator class: candidate transcription cofactor
Content: signed links from curated resources and from text mining of abstracts (ExTRI2); counts in brackets are statements of an increase or a decrease

Activated targets (2):
- S100A4 (S100 calcium binding protein A4): ExTRI2; PMID 31881983
- ERBB2 (erb-b2 receptor tyrosine kinase 2): ExTRI2; PMID 33472043

Repressed targets (1):
- H2AX (H2A.X variant histone): ExTRI2; PMID 25252808

Targets with no sign in the literature, given a positive sign by the database's default rules (3):
- IL4 (interleukin 4): ExTRI2; PMID 10602385
- LEP (leptin): ExTRI2; PMID 32133259
- LEPR (leptin receptor): ExTRI2; PMID 32133259

Regulator: FAM89B (family with sequence similarity 89 member B)
